arylsulfatase I/J
KEGG ortholog K12375
Symbol: ARSI_J
EC: 3.1.6.-

Functional classification:
  KEGG Orthology (KO) > Not Included in Pathway or Brite > Unclassified: metabolism > Enzymes with EC numbers

Genes in model organisms:
  Homo sapiens (human): ARSI, ARSJ
  Mus musculus (house mouse): Arsj, Arsi
  Rattus norvegicus (rat): Arsi, Arsj
  Danio rerio (zebrafish): arsia, arsj, si:dkey-174i8.1, arsib

Cross-references:
  GO: 0004065

References:
  Oshikawa M et al. Characterization of the arylsulfatase I (ARSI) gene preferentially expressed in the human retinal pigment epithelium cell line ARPE-19. Mol Vis 15:482-94 (2009)
